Fenfluramine
Homo sapiens, Comparative Toxicogenomics Database, MeSH D005277

Fenfluramine results in increased expression of mRNA:
- ANKRD19P, ASAH1, C12orf42, CCDC62, ADA2, CLCA3P, COBL, DKKL1, DOCK8, DYNC2H1, FKBP6P2, FSTL5, GALC, GAPT, HTR2B, IRF8, ITGA2, KLF17, LIG4, MORN5, MSMO1, MUCL3, ASPNAT, OR2W3, PIK3AP1, PPP1R12B, SLC6A15, SMR3B, TPD52L3, ZDHHC15, ZFYVE16, ZSCAN4 (PMID 22140631)

Fenfluramine results in decreased expression of mRNA:
- AGMAT, ANGPTL4, MYOZ3, OXCT2, SERP2, SLC16A14, WNT11 (PMID 22140631)

Fenfluramine binds to protein:
- HTR2A, HTR2B, HTR2C (PMID 10617681)

Fenfluramine results in increased expression of protein:
- PRL (PMID 10349036)

Interactions in context:
- BMPR2 gene mutant form results in increased susceptibility to Fenfluramine (PMID 12358323)
- HTR2B gene mutant form results in increased susceptibility to Fenfluramine (PMID 14659797)
- Cocaine affects the reaction [Fenfluramine results in increased expression of PRL protein] (PMID 10349036)

Effects on cell and tissue processes:
- Fenfluramine results in decreased cell morphogenesis, in Pulmonary Artery, Myocytes, Smooth Muscle, Cell Membrane (PMID 22140631)
- Fenfluramine results in decreased mitochondrion morphogenesis, in Pulmonary Artery, Myocytes, Smooth Muscle, Mitochondria (PMID 22140631)
